Regulon: BglZ regulon
Organism: Bacillus pumilus SAFR-032
Source: RegPrecise 3
Regulator type: Transcription factor
Regulation mode: repressor
Size: 1 genes in 1 operons
Method: comparative genomics reconstruction; positions are relative to the first gene's start codon
Biological process: Beta-glucosides utilization
Effector: Beta-glucoside
Regulator family: LacI
Regulator locus tag: BPUM_1277
Regulog: BglZ - Bacillales

Regulated operons:
Operon bglZ
  Site: TATGAAACGCTTACCATA at -40 (score 5.9)
  bglZ (BPUM_1277): Transcriptional regulator of beta-glucoside utilization, LacI family
